mir223 (ZFIN:ZDB-MIRNAG-041228-10)
GO-CAM causal activity model. Organism: Danio rerio.

Annotated activities:
- mir223 acts causally upstream of or within miRNA-mediated post-transcriptional gene silencing [direct assay: PMID 26265132]
Other statements:
- mir223 has no recorded location [no data found: GO_REF:0000015]